Relations of Homo sapiens NUS1 in HumanCyc, through Pathway Commons
Pathway Commons derived these pairs by rule from the database's reactions. Any PMIDs belong to those reactions, and may not test the pair.

NUS1 catalyses a step that follows the step catalysed by FDPS [PMID 7295734, 28167250]; GGPS1 [PMID 16698791, 28167250]; MVD [PMID 7374371, 8626466, 12591616, 14652022, 18823933, 21295282 and 3 more].